N-[(3R)-8-[(2E)-but-2-enoyl]-6-(5,6-dihydropyridin-2-yl)-2-oxo-4,8-dihydro-3H-1,5-oxathiocin-3-yl]acetamide (cpd34532) in ModelSEED biochemistry

formula C17H20N2O4S, charge 0, mass 348.416; SMILES C/C=C/C(=O)C1/C=C(/C2=NCCC=C2)SC[C@H](NC(C)=O)C(=O)O1; InChIKey MHBCDHASHKWNFW-HNNYIIFFSA-N

MetaCyc CPD-19922

Formed in:
- Acceptor + N-[(3R)-6-(5,6-dihydropyridin-2-yl)-7-hydroxy-8-[(2E)-1-hydroxybut-2-en-1-yl]-2-oxo-1,5-oxathiocan-3-yl]acetamide <=> H2O + Donor-H2 + N-[(3R)-8-[(2E)-but-2-enoyl]-6-(5,6-dihydropyridin-2-yl)-2-oxo-4,8-dihydro-3H-1,5-oxathiocin-3-yl]acetamide (rxn47965)
Consumed in:
- H+ + N-[(3R)-8-[(2E)-but-2-enoyl]-6-(5,6-dihydropyridin-2-yl)-2-oxo-4,8-dihydro-3H-1,5-oxathiocin-3-yl]acetamide => coelimycin P1 (rxn41420)